CACNB2
Type: protein
Organism: Homo sapiens
Identifier: Q08289
Protein name: Voltage-dependent L-type calcium channel subunit beta-2

Curated causal relations that act on it:
- CAMK2D (Calcium/calmodulin-dependent protein kinase type II subunit delta) up-regulates CACNB2 by phosphorylation at Thr554 (RGLSRQEtFDSETQE).
  Evidence (PMID 20194790; Homo sapiens; The effect has been demonstrated using Q08289-2): We recently identified ca(v)1.2 beta(2a) residues critical for camkii phosphorylation (thr 498) beta(2a) thr 498 and leu 493 are required for ca(v)1.2 activation by camkii in native cells.
- PRKACA (cAMP-dependent protein kinase catalytic subunit alpha) up-regulates the activity of CACNB2 by phosphorylation at Ser533 (KKSQHRSsSSAPHHN), Ser534 (KSQHRSSsSAPHHNH), Ser514 (SAPIRSAsQAEEEPS).
  Evidence (PMID 10441130): Voltage-dependent L-type calcium (Ca) channels are heteromultimeric proteins that are regulated through phosphorylation by cAMP-dependent protein kinase (PKA) Mutagenesis of a single residue at Ser459 resulted in the loss of one site of phosphorylation by PKA, and mutagenesis of two residues at Ser478/479 resulted in the loss of approximately two sites of PKA-mediated phosphorylation
- GEM (GTP-binding protein GEM) down-regulates the activity of CACNB2 by binding.
  Evidence (PMID 14701738; Homo sapiens): Two functions for Gem have been demonstrated, including inhibition of voltage-gated calcium channel activity and inhibition of Rho kinase-mediated cytoskeletal reorganization, such as stress fiber formation and neurite retraction. These functions for Gem have been ascribed to its interaction with the calcium channel Β subunit and Rho kinase Β, respectively.